Relations of Homo sapiens ISCA1 in Comparative Toxicogenomics Database, through Pathway Commons
Gene-to-gene relations here were derived automatically, often by joining two papers through a shared chemical. They need not mean that one gene acts on the other.

ISCA1 has its expression controlled by INS [PMID 28628672]; PPARA [PMID 16197558].
ISCA1 is affected by 3-isobutyl-1-methyl-7H-xanthine [PMID 28628672]; 4,4'-sulfonyldiphenol [PMID 28628672]; 5-azacytidine [PMID 19194470]; Arsenic [PMID 18414638]; CGP 52608 [PMID 28238834]; Clofop [PMID 16197558]; N(alpha)-methyl-L-tryptophan [PMID 31054353]; Rosiglitazone [PMID 25572481]; Silver [PMID 26014281]; Vitamin E [PMID 19244175]; Zinc deficiency [PMID 18593933]; aflatoxin B1 [PMID 27153756]; bisphenol A [PMID 30903817]; bortezomib [PMID 20977926]; copper(II) sulfate [PMID 19549813]; cylindrospermopsin [PMID 24921660]; dexamethasone [PMID 28628672]; diazinon [PMID 22964155]; doxorubicin [PMID 29803840]; folic acid [PMID 21867686, 25629700]; glycidyl methacrylate [PMID 36641056]; indometacin [PMID 28628672]; isotretinoin [PMID 20436886]; methylmercury chloride [PMID 28001369]; paracetamol [PMID 21420995, 33387578].
ISCA1 is affected by potassium chromate [PMID 22714537]; valproic acid [PMID 25979313].
ISCA1 is in a complex with RORA.